Signaling events mediated by VEGFR1 and VEGFR2 (part 3 of 4)
Source: NCI Pathway Interaction Database, through Pathway Commons. Organism: Homo sapiens.
Pathway Commons derived these pairs by rule from the database's reactions. Any PMIDs belong to those reactions, and may not test the pair.

Network:
- Each of PLCB1, PLCB2, PLCB3 changes the state of ARFGAP1 [PMID 1319997, 1708307, 2558572, 3144974, 8125934, 8316840 and 21 more]; CALM1, CALM2, CALM3 [PMID 1319997, 1708307, 2558572, 3144974, 8125934, 8316840 and 23 more]; CHN2 [PMID 1319997, 1708307, 2558572, 3144974, 8125934, 8316840 and 21 more]; HRAS [PMID 1319997, 1379346, 1708307, 2558572, 3144974, 7637786 and 51 more]; KRAS [PMID 1319997, 1708307, 2558572, 3144974, 8125934, 8316840 and 23 more]; NFATC2 [PMID 1319997, 1708307, 2558572, 3144974, 8125934, 8316840 and 21 more]; NRAS [PMID 1319997, 1379346, 1708307, 2558572, 3144974, 8125934 and 31 more]; PRKCA [PMID 1319997, 1333955, 1374290, 1376928, 1599430, 1644792 and 68 more]; PRKCB [PMID 1319997, 1333955, 1374290, 1376928, 1599430, 1644792 and 60 more]; PRKCD [PMID 1319997, 1333955, 1374290, 1376928, 1599430, 1644792 and 69 more]; PRKCE [PMID 1319997, 1333955, 1374290, 1376928, 1599430, 1644792 and 60 more]; PRKCG [PMID 1319997, 1333955, 1374290, 1376928, 1599430, 1644792 and 51 more]; PRKCH [PMID 1319997, 1333955, 1374290, 1376928, 1599430, 1644792 and 48 more]; PRKCQ [PMID 1319997, 1333955, 1374290, 1376928, 1599430, 1644792 and 62 more]; PRRT2 [PMID 1319997, 1708307, 2558572, 3144974, 8125934, 8316840 and 22 more]; RASGRP1 [PMID 1319997, 1333955, 1374290, 1376928, 1599430, 1644792 and 63 more]; RASGRP2 [PMID 1319997, 1333955, 1374290, 1376928, 1599430, 1644792 and 57 more]; RRAS [PMID 1319997, 1708307, 2558572, 3144974, 8125934, 8316840 and 29 more]; TRPC3 [PMID 1319997, 1333955, 1374290, 1376928, 1599430, 1644792 and 58 more].
- PLCG1 changes the state of ARFGAP1 [PMID 1319997, 1708307, 2558572, 3144974, 8125934, 8316840 and 23 more]; CALM1, CALM2, CALM3 [PMID 1319997, 1708307, 2558572, 3144974, 8125934, 8316840 and 25 more]; CHN2 [PMID 1319997, 1708307, 2558572, 3144974, 8125934, 8316840 and 23 more]; HRAS [PMID 1319997, 1379346, 1708307, 2558572, 3144974, 7637786 and 53 more]; KRAS [PMID 1319997, 1708307, 2558572, 3144974, 8125934, 8316840 and 25 more]; NFATC2 [PMID 1319997, 1708307, 2558572, 3144974, 8125934, 8316840 and 23 more]; NRAS [PMID 1319997, 1379346, 1708307, 2558572, 3144974, 8125934 and 33 more]; PRKCA [PMID 1319997, 1333955, 1644792, 1708307, 2550068, 2558572 and 62 more]; PRKCB [PMID 1319997, 1333955, 1644792, 1708307, 2550068, 2558572 and 54 more]; PRKCD [PMID 1319997, 1333955, 1644792, 1708307, 2550068, 2558572 and 63 more]; PRKCE [PMID 1319997, 1333955, 1644792, 1708307, 2550068, 2558572 and 54 more]; PRKCG [PMID 1319997, 1333955, 1644792, 1708307, 2550068, 2558572 and 45 more]; PRKCH [PMID 1319997, 1333955, 1644792, 1708307, 2550068, 2558572 and 42 more]; PRKCQ [PMID 1319997, 1333955, 1644792, 1708307, 2550068, 2558572 and 56 more]; PRRT2 [PMID 1319997, 1708307, 2558572, 3144974, 8125934, 8316840 and 24 more]; RASGRP1 [PMID 1319997, 1333955, 1644792, 1708307, 2550068, 2558572 and 57 more]; RASGRP2 [PMID 1319997, 1333955, 1644792, 1708307, 2550068, 2558572 and 51 more]; RRAS [PMID 1319997, 1708307, 2558572, 3144974, 8125934, 8316840 and 31 more]; TRPC3 [PMID 1319997, 1333955, 1644792, 1708307, 2550068, 2558572 and 52 more].
- PLCG2 changes the state of ARFGAP1 [PMID 1319997, 1708307, 2558572, 3144974, 8125934, 8316840 and 21 more]; CALM1, CALM2, CALM3 [PMID 1319997, 1708307, 2558572, 3144974, 8125934, 8316840 and 23 more]; CHN2 [PMID 1319997, 1708307, 2558572, 3144974, 8125934, 8316840 and 21 more]; HRAS [PMID 1319997, 1379346, 1708307, 2558572, 3144974, 7637786 and 51 more]; KRAS [PMID 1319997, 1708307, 2558572, 3144974, 8125934, 8316840 and 23 more]; NFATC2 [PMID 1319997, 1708307, 2558572, 3144974, 8125934, 8316840 and 21 more]; NRAS [PMID 1319997, 1379346, 1708307, 2558572, 3144974, 8125934 and 31 more]; PRKCA [PMID 1319997, 1333955, 1334462, 1374290, 1376928, 1599430 and 71 more]; PRKCB [PMID 1319997, 1333955, 1334462, 1374290, 1376928, 1599430 and 63 more]; PRKCD [PMID 1319997, 1333955, 1334462, 1374290, 1376928, 1599430 and 72 more]; PRKCE [PMID 1319997, 1333955, 1334462, 1374290, 1376928, 1599430 and 63 more]; PRKCG [PMID 1319997, 1333955, 1374290, 1376928, 1599430, 1644792 and 51 more]; PRKCH [PMID 1319997, 1333955, 1374290, 1376928, 1599430, 1644792 and 48 more]; PRKCQ [PMID 1319997, 1333955, 1334462, 1374290, 1376928, 1599430 and 65 more]; PRRT2 [PMID 1319997, 1708307, 2558572, 3144974, 8125934, 8316840 and 22 more]; RASGRP1 [PMID 1319997, 1333955, 1334462, 1374290, 1376928, 1599430 and 66 more]; RASGRP2 [PMID 1319997, 1333955, 1334462, 1374290, 1376928, 1599430 and 60 more]; RRAS [PMID 1319997, 1708307, 2558572, 3144974, 8125934, 8316840 and 29 more]; TRPC3 [PMID 1319997, 1333955, 1334462, 1374290, 1376928, 1599430 and 61 more].
- PRKACA changes the state of CTNNA1 [PMID 10376602, 10376603, 10908731, 11029009, 11029403, 11044445 and 14 more]; CTNNB1 [PMID 9065402, 10376602, 10376603, 10908731, 11029009, 11029403 and 185 more]; PRKG1 [PMID 10376602, 10376603, 10908731, 11029009, 11029403, 11044445 and 14 more].
- PRKCA changes the state of MAPK1, MAPK3 [PMID 1330321, 7898932, 7992057, 8223433, 8226933, 8248196 and 70 more].
- PRKCD changes the state of RAF1 [PMID 7925272, 7997267, 8321321, 9032297, 9148935, 9447970 and 10 more].
- PRKCQ changes the state of CALM1, CALM2, CALM3 [PMID 1883394, 8125934, 9846481, 10677043, 11287959, 11972023 and 13 more]; MAPK1, MAPK3 [PMID 1330321, 1381507, 1883394, 7898932, 7992057, 8125934 and 88 more]; PRKCA [PMID 1883394, 8125934, 8486706, 8903320, 9296496, 9398617 and 21 more]; PRKCB [PMID 1883394, 8125934, 8903320, 9296496, 9846481, 10327068 and 16 more]; PRKCD [PMID 1883394, 8125934, 9846481, 10677043, 11171046, 11287959 and 12 more].
- PTK2 changes the state of PIK3CA, PIK3R1 [PMID 7983066, 8824286, 8903320, 8939916, 9234699, 10212207 and 12 more].
- PTPN11 changes the state of ABI1 [PMID 1374684, 1381348, 1652056, 2466336, 2833705, 7543144 and 163 more]; ABI2, WASF1 [PMID 1374684, 1381348, 1652056, 2466336, 2833705, 7543144 and 151 more]; ADAP1 [PMID 1652056, 7982920, 8052307, 9029085, 9307042, 9593664 and 24 more]; AKT1 [PMID 1374684, 1381348, 1652056, 2466336, 2833705, 7543144 and 193 more]; AKT2 [PMID 1374684, 1381348, 1652056, 2466336, 2833705, 7543144 and 149 more]; AKT3 [PMID 1374684, 1381348, 1652056, 2466336, 2833705, 7543144 and 144 more]; APC, ARHGEF4 [PMID 1652056, 7982920, 8052307, 9029085, 9307042, 9593664 and 24 more]; ARAP3 [PMID 1652056, 7982920, 8052307, 9029085, 9307042, 9593664 and 24 more]; ARF6 [PMID 1652056, 7982920, 8052307, 9029085, 9307042, 9593664 and 27 more]; BRK1, CYFIP2, NCKAP1, WASF2 [PMID 1374684, 1381348, 1652056, 2466336, 2833705, 7543144 and 159 more]; BTK [PMID 1374684, 1381348, 1652056, 2466336, 2833705, 7543144 and 159 more]; CTNNA1, CTNNB1 [PMID 10376602, 10376603, 10908731, 11029009, 11029403, 11044445 and 14 more]; CYTH1 [PMID 1652056, 7982920, 8052307, 9029085, 9072969, 9307042 and 25 more]; CYTH2 [PMID 1652056, 7982920, 8052307, 9029085, 9072969, 9307042 and 27 more]; CYTH3 [PMID 1652056, 7982920, 8052307, 9029085, 9072969, 9307042 and 28 more]; DOK1 [PMID 1652056, 7982920, 8052307, 9029085, 9307042, 9593664 and 25 more]; EPS8 [PMID 1652056, 7982920, 8052307, 9029085, 9307042, 9593664 and 29 more]; GAB1 [PMID 1374684, 1381348, 1652056, 2466336, 2833705, 7543144 and 152 more]; GSN [PMID 1652056, 7982920, 8052307, 8744948, 9029085, 9307042 and 24 more]; HRAS [PMID 1371879, 1377053, 1549362, 1569084, 1604323, 1652056 and 177 more]; ITK [PMID 1374684, 1381348, 1652056, 2466336, 2833705, 7543144 and 147 more]; MTOR [PMID 1652056, 7982920, 8052307, 9029085, 9307042, 9593664 and 27 more]; PDPK1 [PMID 1374684, 1381348, 1652056, 2466336, 2833705, 7543144 and 146 more]; PIK3CA [PMID 1652056, 7982920, 8052307, 9029085, 9307042, 9593664 and 25 more]; PRKG1 [PMID 10376602, 10376603, 10908731, 11029009, 11029403, 11044445 and 14 more]; RAC1 [PMID 1374684, 1381348, 1652056, 2466336, 2833705, 7543144 and 194 more]; SGK1 [PMID 1652056, 7982920, 8052307, 9029085, 9307042, 9593664 and 25 more]; SOS1 [PMID 1374684, 1381348, 1652056, 2466336, 2833705, 7543144 and 171 more]; VAV2 [PMID 1374684, 1381348, 1652056, 2466336, 2833705, 7543144 and 155 more].
- PTPN6 changes the state of VEGFA [PMID 16337972, 18377662].
- PTPRJ changes the state of VEGFA [PMID 12771128, 18936167].
- RAC1 changes the state of RHOA [PMID 1374684, 1381348, 2466336, 2833705, 7543144, 7624799 and 135 more].
- RAF1 changes the state of MAP2K1 [PMID 1330321, 7565670, 7565795, 7706312, 7731720, 7731726 and 200 more]; MAP2K2 [PMID 7565670, 7565795, 7706312, 7731720, 7760801, 7760835 and 78 more]; MAPK1, MAPK3 [PMID 1330321, 3287375, 7898932, 7992057, 8223433, 8226933 and 103 more].
- RHOA changes the state of MAPK1, MAPK3 [PMID 1330321, 7898932, 7992057, 8223433, 8226933, 8248196 and 70 more]; ROCK1 [PMID 8641286, 9482732, 10364236, 10769020, 11336673, 11779461 and 14 more].
- RRAS changes the state of RAF1 [PMID 7925272, 7997267, 9032297, 9148935, 9447970, 10327068 and 2 more].
- SOS1 changes the state of ABI1, BRK1, CYFIP2, NCKAP1, WASF2 [PMID 1374684, 1381348, 1652056, 2466336, 2833705, 7543144 and 159 more]; ABI2, WASF1 [PMID 1374684, 1381348, 1652056, 2466336, 2833705, 7543144 and 151 more]; ADAP1 [PMID 1652056, 7982920, 8052307, 9029085, 9307042, 9593664 and 24 more]; AKT1 [PMID 1374684, 1381348, 1652056, 2466336, 2833705, 7543144 and 193 more]; AKT2 [PMID 1374684, 1381348, 1652056, 2466336, 2833705, 7543144 and 149 more]; AKT3 [PMID 1374684, 1381348, 1652056, 2466336, 2833705, 7543144 and 144 more]; APC, ARHGEF4 [PMID 1652056, 7982920, 8052307, 9029085, 9307042, 9593664 and 24 more]; ARAP3 [PMID 1652056, 7982920, 8052307, 9029085, 9307042, 9593664 and 24 more]; ARF6 [PMID 1652056, 7982920, 8052307, 9029085, 9307042, 9593664 and 27 more]; BTK [PMID 1374684, 1381348, 1652056, 2466336, 2833705, 7518558 and 152 more]; CYTH1 [PMID 1652056, 7982920, 8052307, 9029085, 9072969, 9307042 and 25 more]; CYTH2 [PMID 1652056, 7982920, 8052307, 9029085, 9072969, 9307042 and 27 more]; CYTH3 [PMID 1652056, 7982920, 8052307, 9029085, 9072969, 9307042 and 28 more]; DOK1 [PMID 1652056, 7982920, 8052307, 9029085, 9307042, 9593664 and 26 more]; GAB1 [PMID 1374684, 1381348, 1652056, 2466336, 2833705, 7543144 and 147 more]; GSN [PMID 1652056, 7982920, 8052307, 8744948, 9029085, 9307042 and 24 more]; HRAS [PMID 1371879, 1377053, 1379346, 1460037, 1532814, 1549362 and 261 more]; ITK [PMID 1652056, 7518558, 7982920, 8052307, 8629002, 8630736 and 29 more]; MTOR [PMID 1614535, 1652056, 7982920, 8052307, 9029085, 9307042 and 30 more]; PDPK1 [PMID 1374684, 1381348, 1652056, 2466336, 2833705, 7543144 and 146 more]; PIK3CA [PMID 1375946, 1381348, 1652056, 1718989, 7499247, 7513258 and 55 more]; RAC1 [PMID 1374684, 1381348, 1652056, 2466336, 2833705, 7479768 and 369 more]; SGK1 [PMID 1652056, 7982920, 8052307, 9029085, 9307042, 9593664 and 25 more]; VAV2 [PMID 1374684, 1381348, 1652056, 2466336, 2833705, 7543144 and 145 more].
- SRC changes the state of ABI1 [PMID 1374684, 1381348, 1652056, 2466336, 2833705, 7543144 and 163 more]; ABI2 [PMID 1374684, 1381348, 1652056, 2466336, 2833705, 7543144 and 151 more]; ADAP1 [PMID 1652056, 7982920, 8052307, 9029085, 9307042, 9593664 and 24 more]; AKT1 [PMID 1374684, 1381348, 1652056, 2466336, 2833705, 7543144 and 192 more]; AKT2 [PMID 1374684, 1381348, 1652056, 2466336, 2833705, 7543144 and 152 more]; AKT3 [PMID 1374684, 1381348, 1652056, 2466336, 2833705, 7543144 and 147 more]; APC [PMID 1652056, 7982920, 8052307, 9029085, 9307042, 9593664 and 24 more]; ARAP3 [PMID 1652056, 7982920, 8052307, 9029085, 9307042, 9593664 and 24 more]; ARF6 [PMID 1652056, 7982920, 8052307, 9029085, 9307042, 9417041 and 39 more]; ARFGAP1 [PMID 1708307, 8125934, 8316840, 8903320, 9115251, 9388229 and 14 more]; ARHGEF4 [PMID 1652056, 7982920, 8052307, 9029085, 9307042, 9593664 and 25 more]; BRK1, CYFIP2, NCKAP1, WASF2 [PMID 1374684, 1381348, 1652056, 2466336, 2833705, 7543144 and 159 more]; BTK [PMID 1374684, 1381348, 1652056, 2466336, 2833705, 7543144 and 159 more]; CALM1, CALM2, CALM3 [PMID 1708307, 8125934, 8316840, 8639568, 8903320, 9115251 and 21 more]; CHN2 [PMID 1708307, 8125934, 8316840, 8903320, 9115251, 9398617 and 15 more]; CYTH1 [PMID 1652056, 7982920, 8052307, 9029085, 9072969, 9307042 and 25 more]; CYTH2 [PMID 1652056, 7982920, 8052307, 9029085, 9072969, 9307042 and 27 more]; CYTH3 [PMID 1652056, 7982920, 8052307, 9029085, 9072969, 9307042 and 28 more]; DOK1 [PMID 1652056, 7982920, 8052307, 9029085, 9307042, 9593664 and 47 more]; EPS8 [PMID 1652056, 7982920, 8052307, 9029085, 9307042, 9593664 and 52 more]; GAB1 [PMID 1374684, 1381348, 1652056, 2466336, 2833705, 7543144 and 202 more]; GSN [PMID 1652056, 7982920, 8052307, 8744948, 9029085, 9307042 and 27 more]; HRAS [PMID 1379346, 1549362, 1604323, 1652056, 1708307, 2116237 and 169 more]; ITK [PMID 1374684, 1381348, 1652056, 2466336, 2833705, 7543144 and 147 more]; KRAS [PMID 1604323, 1708307, 7542586, 7898932, 8125934, 8223433 and 82 more]; MTOR [PMID 1652056, 7982920, 8052307, 9029085, 9307042, 9593664 and 27 more]; NFATC2 [PMID 1708307, 8125934, 8316840, 8903320, 9115251, 9398617 and 14 more]; NRAS [PMID 1379346, 1604323, 1708307, 7542586, 7898932, 8125934 and 87 more]; PDPK1 [PMID 1374684, 1381348, 1652056, 2466336, 2833705, 7543144 and 154 more]; PIK3CA [PMID 1652056, 7982920, 8052307, 9029085, 9307042, 9593664 and 35 more].
- SRC changes the state of PRKCA [PMID 1334462, 1708307, 2196173, 8125934, 8316840, 8319594 and 26 more]; PRKCB [PMID 1334462, 1708307, 2196173, 8125934, 8316840, 8319594 and 20 more]; PRKCD [PMID 1334462, 1708307, 2196173, 7499357, 7935392, 8125934 and 103 more]; PRKCE [PMID 1334462, 1708307, 2196173, 7737351, 8125934, 8316840 and 25 more]; PRKCG [PMID 1708307, 8125934, 8316840, 8319594, 8903320, 9115251 and 16 more]; PRKCH [PMID 1708307, 8125934, 8316840, 8319594, 8903320, 9115251 and 14 more]; PRKCQ [PMID 1334462, 1708307, 2196173, 3919143, 8125934, 8316840 and 27 more]; PRRT2 [PMID 1708307, 8125934, 8316840, 8903320, 9115251, 9398617 and 15 more]; PTK2 [PMID 7529876, 7597091, 8051157, 8824286, 9388267, 9706149 and 352 more]; RAC1 [PMID 1374684, 1381348, 1652056, 2466336, 2833705, 7479768 and 323 more]; RASGRP1 [PMID 1334462, 1708307, 2196173, 8125934, 8316840, 8903320 and 21 more]; RASGRP2 [PMID 1334462, 1708307, 2196173, 8125934, 8316840, 8903320 and 21 more]; RRAS [PMID 1708307, 7997267, 8125934, 8316840, 8903320, 9032297 and 29 more]; SGK1 [PMID 1652056, 7982920, 8052307, 9029085, 9307042, 9593664 and 25 more]; SOS1 [PMID 1374684, 1381348, 1652056, 2466336, 2833705, 7543144 and 167 more]; TRPC3 [PMID 1334462, 1708307, 2196173, 8125934, 8316840, 8903320 and 19 more]; VAV2 [PMID 1374684, 1381348, 1652056, 2466336, 2833705, 7543144 and 164 more]; WASF1 [PMID 1374684, 1381348, 1652056, 2466336, 2833705, 7543144 and 152 more].
- SYK changes the state of ARFGAP1 [PMID 1319997, 1708307, 2558572, 3144974, 8125934, 8316840 and 21 more]; CALM1, CALM2, CALM3 [PMID 1319997, 1708307, 2558572, 3144974, 8125934, 8316840 and 23 more]; CHN2 [PMID 1319997, 1708307, 2558572, 3144974, 8125934, 8316840 and 21 more]; HRAS [PMID 1319997, 1379346, 1708307, 2558572, 3144974, 7637786 and 51 more]; KRAS [PMID 1319997, 1708307, 2558572, 3144974, 8125934, 8316840 and 27 more]; NFATC2 [PMID 1319997, 1708307, 2558572, 3144974, 8125934, 8316840 and 21 more]; NRAS [PMID 1319997, 1379346, 1708307, 2558572, 3144974, 8125934 and 31 more]; PIK3CA, PIK3R1 [PMID 1375946, 1381348, 1718989, 7499247, 7513258, 7528218 and 40 more]; PRKCA [PMID 1319997, 1374290, 1376928, 1599430, 1705565, 1708307 and 48 more]; PRKCB [PMID 1319997, 1374290, 1376928, 1599430, 1705565, 1708307 and 39 more]; PRKCD [PMID 1319997, 1374290, 1376928, 1599430, 1705565, 1708307 and 38 more]; PRKCE [PMID 1319997, 1374290, 1376928, 1599430, 1705565, 1708307 and 38 more]; PRKCG [PMID 1319997, 1374290, 1376928, 1599430, 1705565, 1708307 and 35 more]; PRKCH [PMID 1319997, 1374290, 1376928, 1599430, 1705565, 1708307 and 32 more]; PRKCQ [PMID 1319997, 1374290, 1376928, 1599430, 1705565, 1708307 and 38 more]; PRRT2 [PMID 1319997, 1708307, 2558572, 3144974, 8125934, 8316840 and 22 more]; RASGRP1 [PMID 1319997, 1374290, 1376928, 1599430, 1705565, 1708307 and 40 more]; RASGRP2 [PMID 1319997, 1374290, 1376928, 1599430, 1705565, 1708307 and 34 more]; RRAS [PMID 1319997, 1708307, 2558572, 3144974, 8125934, 8316840 and 29 more]; TRPC3 [PMID 1319997, 1374290, 1376928, 1599430, 1705565, 1708307 and 36 more].
- TRPC3 changes the state of CALM1 [PMID 1309948, 1883394, 2457808, 2844759, 5961668, 6122609 and 83 more]; CALM2, CALM3 [PMID 1883394, 8125934, 9846481, 10677043, 11287959, 11972023 and 13 more]; MAPK1, MAPK3 [PMID 1330321, 1883394, 7898932, 7992057, 8125934, 8223433 and 84 more]; PRKCA [PMID 1309948, 1883394, 2457808, 2844759, 5961668, 6218823 and 82 more]; PRKCB [PMID 1309948, 1883394, 2457808, 2844759, 5961668, 6218823 and 76 more]; PRKCD [PMID 1309948, 1883394, 2457808, 2844759, 5961668, 6218823 and 68 more].
- VAV1 changes the state of ABI1 [PMID 1372019, 1374684, 1381348, 1652056, 2466336, 2833705 and 168 more]; ABI2, WASF1 [PMID 1372019, 1374684, 1381348, 1652056, 2466336, 2833705 and 156 more]; ADAP1 [PMID 1652056, 7982920, 8052307, 9029085, 9307042, 9593664 and 24 more]; AKT1 [PMID 1372019, 1374684, 1381348, 1652056, 2466336, 2833705 and 188 more]; AKT2 [PMID 1372019, 1374684, 1381348, 1652056, 2466336, 2833705 and 154 more]; AKT3 [PMID 1372019, 1374684, 1381348, 1652056, 2466336, 2833705 and 149 more]; APC, ARHGEF4 [PMID 1652056, 7982920, 8052307, 9029085, 9307042, 9593664 and 24 more]; ARAP3 [PMID 1652056, 7982920, 8052307, 9029085, 9307042, 9593664 and 24 more]; ARF6 [PMID 1652056, 7982920, 8052307, 9029085, 9307042, 9593664 and 27 more]; ARFGAP1 [PMID 1708307, 8125934, 8316840, 8903320, 9115251, 9388229 and 14 more]; BRK1, CYFIP2, NCKAP1, WASF2 [PMID 1372019, 1374684, 1381348, 1652056, 2466336, 2833705 and 164 more]; BTK [PMID 1372019, 1374684, 1381348, 1652056, 2466336, 2833705 and 161 more]; CALM1, CALM2, CALM3 [PMID 1708307, 8125934, 8316840, 8903320, 9115251, 9398617 and 16 more]; CHN2 [PMID 1708307, 8125934, 8316840, 8903320, 9115251, 9398617 and 14 more]; CYTH1 [PMID 1652056, 7982920, 8052307, 9029085, 9072969, 9307042 and 25 more]; CYTH2 [PMID 1652056, 7982920, 8052307, 9029085, 9072969, 9307042 and 27 more]; CYTH3 [PMID 1652056, 7982920, 8052307, 9029085, 9072969, 9307042 and 28 more]; DOK1 [PMID 1652056, 7982920, 8052307, 9029085, 9307042, 9593664 and 25 more]; EPS8 [PMID 1652056, 7982920, 8052307, 9029085, 9307042, 9593664 and 29 more]; GAB1 [PMID 1372019, 1374684, 1381348, 1652056, 2466336, 2833705 and 152 more]; GSN [PMID 1652056, 7982920, 8052307, 8744948, 9029085, 9307042 and 24 more]; HRAS [PMID 1371879, 1377053, 1379346, 1549362, 1569084, 1652056 and 202 more]; ITK [PMID 1652056, 7518558, 7982920, 8052307, 8629002, 8630736 and 29 more]; KRAS [PMID 1371879, 1377053, 1569084, 1708307, 1721591, 1898771 and 117 more]; MTOR [PMID 1652056, 7982920, 8052307, 9029085, 9307042, 9593664 and 27 more]; NFATC2 [PMID 1708307, 8125934, 8316840, 8903320, 9115251, 9398617 and 14 more]; NRAS [PMID 1371879, 1377053, 1379346, 1569084, 1708307, 1721591 and 125 more]; PDPK1 [PMID 1372019, 1374684, 1381348, 1652056, 2466336, 2833705 and 151 more]; PIK3CA [PMID 1375946, 1381348, 1652056, 1718989, 7499247, 7513258 and 55 more]; PRKCA [PMID 1374290, 1376928, 1599430, 1705565, 1708307, 2011584 and 47 more].
- VAV1 changes the state of PRKCB [PMID 1374290, 1376928, 1599430, 1705565, 1708307, 2011584 and 38 more]; PRKCD [PMID 1374290, 1376928, 1599430, 1705565, 1708307, 2011584 and 47 more]; PRKCE [PMID 1374290, 1376928, 1599430, 1705565, 1708307, 2011584 and 38 more]; PRKCG [PMID 1374290, 1376928, 1599430, 1705565, 1708307, 2011584 and 28 more]; PRKCH [PMID 1374290, 1376928, 1599430, 1705565, 1708307, 2011584 and 25 more]; PRKCQ [PMID 1374290, 1376928, 1599430, 1705565, 1708307, 2011584 and 40 more]; PRRT2 [PMID 1708307, 8125934, 8316840, 8903320, 9115251, 9398617 and 15 more]; RAC1 [PMID 1372019, 1374684, 1381348, 1652056, 2466336, 2833705 and 385 more]; RASGRP1 [PMID 1374290, 1376928, 1599430, 1705565, 1708307, 2011584 and 41 more]; RASGRP2 [PMID 1374290, 1376928, 1599430, 1705565, 1708307, 2011584 and 35 more]; RRAS [PMID 1708307, 8125934, 8316840, 8903320, 9115251, 9228027 and 22 more]; SGK1 [PMID 1652056, 7982920, 8052307, 9029085, 9307042, 9593664 and 25 more]; SOS1 [PMID 1372019, 1374684, 1381348, 1652056, 2466336, 2833705 and 158 more]; TRPC3 [PMID 1374290, 1376928, 1599430, 1705565, 1708307, 2011584 and 36 more]; VAV2 [PMID 1372019, 1374684, 1381348, 1652056, 2466336, 2833705 and 152 more].
- VEGFA changes the state of ARF1 [PMID 20529868]; CDC42 [PMID 11817894, 14724572, 15005707, 15788770, 15897874, 16517730 and 3 more]; GAB1 [PMID 1374684, 1381348, 2466336, 2833705, 7543144, 7624799 and 117 more]; GRB2 [PMID 1374684, 1381348, 2466336, 2833705, 7543144, 7624799 and 138 more]; NOS3 [PMID 19105596, 21282639, 31162603]; PLCG1 [PMID 1374684, 1381348, 1656221, 2466336, 2833705, 7517665 and 152 more]; PRKACA, PTPN11 [PMID 21282639]; PTPRJ [PMID 10428027, 18936167]; RHOA [PMID 1374684, 1381348, 2466336, 2833705, 7543144, 7624799 and 141 more]; SRC [PMID 7513258, 10397732, 10675331, 11136732, 11257116, 11532961 and 16 more].
- VTN changes the state of RHOA [PMID 9029085, 9600933, 10022831, 10779358, 11443056, 11777936 and 14 more].
- YES1 changes the state of ARFGAP1 [PMID 1708307, 8125934, 8316840, 8903320, 9115251, 9388229 and 14 more]; CALM1, CALM2, CALM3 [PMID 1708307, 8125934, 8316840, 8903320, 9115251, 9398617 and 16 more]; CDC42 [PMID 11817894, 14724572, 15005707, 15788770, 15897874, 16517730 and 3 more]; CHN2 [PMID 1708307, 8125934, 8316840, 8903320, 9115251, 9398617 and 14 more]; HRAS [PMID 1379346, 1708307, 7637786, 7684828, 7828890, 8125934 and 44 more]; KRAS [PMID 1708307, 8125934, 8316840, 8903320, 9115251, 9398617 and 18 more]; NFATC2 [PMID 1708307, 8125934, 8316840, 8903320, 9115251, 9398617 and 14 more]; NRAS [PMID 1379346, 1708307, 8125934, 8316840, 8903320, 9115251 and 24 more]; PRKCA [PMID 1334462, 1708307, 2196173, 8125934, 8316840, 8319594 and 26 more]; PRKCB [PMID 1334462, 1708307, 2196173, 8125934, 8316840, 8319594 and 20 more]; PRKCD [PMID 1334462, 1708307, 2196173, 7499357, 7935392, 8125934 and 35 more]; PRKCE [PMID 1334462, 1708307, 2196173, 7737351, 8125934, 8316840 and 25 more]; PRKCG [PMID 1708307, 8125934, 8316840, 8319594, 8903320, 9115251 and 16 more]; PRKCH [PMID 1708307, 8125934, 8316840, 8319594, 8903320, 9115251 and 14 more]; PRKCQ [PMID 1334462, 1708307, 2196173, 3919143, 8125934, 8316840 and 27 more]; PRRT2 [PMID 1708307, 8125934, 8316840, 8903320, 9115251, 9398617 and 15 more]; RASGRP1 [PMID 1334462, 1708307, 2196173, 8125934, 8316840, 8903320 and 21 more]; RASGRP2 [PMID 1334462, 1708307, 2196173, 8125934, 8316840, 8903320 and 21 more]; RRAS [PMID 1708307, 7997267, 8125934, 8316840, 8903320, 9032297 and 26 more]; TRPC3 [PMID 1334462, 1708307, 2196173, 8125934, 8316840, 8903320 and 19 more].
- ZAP70 changes the state of ARFGAP1 [PMID 1708307, 8125934, 8316840, 8903320, 9115251, 9388229 and 14 more]; CALM1, CALM2, CALM3 [PMID 1708307, 1883394, 8125934, 8316840, 8903320, 9115251 and 31 more]; CHN2 [PMID 1708307, 8125934, 8316840, 8903320, 9115251, 9398617 and 14 more]; HRAS [PMID 1379346, 1708307, 7637786, 7684828, 7828890, 8125934 and 44 more]; KRAS [PMID 1708307, 8125934, 8316840, 8903320, 9115251, 9398617 and 16 more]; MAPK1, MAPK3 [PMID 1330321, 1883394, 7898932, 7992057, 8125934, 8223433 and 84 more]; NFATC2 [PMID 1708307, 1883394, 8125934, 8316840, 8903320, 9115251 and 32 more]; NRAS [PMID 1379346, 1708307, 8125934, 8316840, 8903320, 9115251 and 24 more]; PRKCA [PMID 1708307, 1883394, 8125934, 8316840, 8319594, 8486706 and 37 more]; PRKCB [PMID 1708307, 1883394, 8125934, 8316840, 8319594, 8903320 and 33 more]; PRKCD [PMID 1708307, 1883394, 7935392, 8125934, 8316840, 8319594 and 37 more]; PRKCE [PMID 1708307, 7737351, 8125934, 8316840, 8319594, 8486706 and 20 more]; PRKCG [PMID 1708307, 1883394, 8125934, 8316840, 8319594, 8903320 and 31 more]; PRKCH [PMID 1708307, 8125934, 8316840, 8319594, 8903320, 9115251 and 14 more]; PRKCQ [PMID 1708307, 3919143, 8125934, 8316840, 8319594, 8903320 and 20 more]; PRRT2 [PMID 1708307, 1883394, 8125934, 8316840, 8903320, 9115251 and 30 more]; RASGRP1 [PMID 1708307, 8125934, 8316840, 8903320, 9115251, 9398617 and 15 more]; RASGRP2 [PMID 1708307, 1883394, 8125934, 8316840, 8903320, 9115251 and 30 more]; RRAS [PMID 1708307, 8125934, 8316840, 8903320, 9115251, 9228027 and 22 more]; TRPC3 [PMID 1708307, 8125934, 8316840, 8903320, 9115251, 9398617 and 14 more].
- AKT1 controls phosphorylation of NOS3 [PMID 10376602, 10376603, 10671564, 10908731, 11029403, 11044445 and 113 more].
- Each of ARF6, IQGAP1, PRKCA, PRKCB, PRRT2, RHOA, SOS1 controls phosphorylation of MAPK1, MAPK3 [PMID 1330321, 7898932, 7992057, 8223433, 8226933, 8248196 and 68 more].
- BRAF controls phosphorylation of MAP2K1 [PMID 1330321, 7706312, 7731720, 7731726, 7760835, 7898932 and 151 more]; MAP2K2 [PMID 7706312, 7731720, 7760835, 7898932, 8223433, 8607979 and 93 more]; MAPK1, MAPK3 [PMID 1330321, 7898932, 7992057, 8223433, 8226933, 8248196 and 68 more].
- Each of CALM1, CALM2, CALM3 controls phosphorylation of MAP2K3 [PMID 8663074, 8974401, 9639556, 9712898, 9786855, 11704645 and 3 more]; MAP2K6 [PMID 8663074, 8974401, 9362518, 9564042, 9639556, 9774977 and 13 more].
- CDC42 controls phosphorylation of MAP2K3 [PMID 8663074, 8974401, 9639556, 9712898, 9786855, 11704645 and 3 more].
- Each of DNM2, MYOF controls phosphorylation of CBL [PMID 12649282, 17702744].
- FLT1 controls phosphorylation of PLCG1 [PMID 8903320, 9160888, 9398617, 11312102, 11387210, 12598525 and 3 more].
- GRB2 controls phosphorylation of MAPK1, MAPK3 [PMID 1330321, 7898932, 7992057, 8223433, 8226933, 8248196 and 72 more].
- HSP90AA1 controls phosphorylation of AKT1 [PMID 9094314, 9637919, 10376602, 11425855, 17407381, 18024423].
- Each of ITGAV, ITGB3 controls phosphorylation of MAPK1, MAPK3 [PMID 1330321, 7898932, 7992057, 8223433, 8226933, 8248196 and 68 more]; SRC [PMID 7513258, 10397732, 10675331, 11136732, 11257116, 11532961 and 13 more].
- KDR controls phosphorylation of FES [PMID 12821150]; IQGAP1 [PMID 19050761]; PLCG1 [PMID 8903320, 9160888, 9398617, 11312102, 11387210, 12598525 and 3 more]; SRC [PMID 7513258, 10397732, 10675331, 11136732, 11257116, 11532961 and 13 more].
- Each of LYN, PLCB1, PLCB2, PLCB3 controls phosphorylation of MAPK14 [PMID 7592586, 7693711, 7839144, 7914033, 7997261, 8622669 and 17 more].
- MAP2K1 controls phosphorylation of MAPK14 [PMID 7592586, 7693711, 7839144, 7914033, 7997261, 8622669 and 21 more]; MAPK1 [PMID 1330321, 1381507, 7559390, 7651428, 7898932, 7992057 and 938 more]; MAPK3 [PMID 1330321, 1381507, 1835084, 7535768, 7559390, 7651428 and 1060 more].
- MAP2K2 controls phosphorylation of MAPK1 [PMID 1330321, 1381507, 7559390, 7651428, 7898932, 7992057 and 110 more]; MAPK3 [PMID 1330321, 1381507, 1835084, 7535768, 7559390, 7651428 and 1059 more].
- MAP2K3 controls phosphorylation of MAPK11 [PMID 7535770, 7592586, 8622669, 8636072, 8798750, 9169478 and 28 more]; MAPK14 [PMID 7535770, 7592586, 7693711, 7839144, 7914033, 7997261 and 397 more].
- MAP2K6 controls phosphorylation of MAPK11 [PMID 7535770, 7592586, 7693711, 8622669, 8633070, 8636072 and 35 more]; MAPK14 [PMID 7535770, 7592586, 7693711, 7839144, 7914033, 7997261 and 403 more].
- PDPK1 controls phosphorylation of AKT1 [PMID 7637810, 8524413, 8617294, 8978681, 9065430, 9094314 and 1399 more].
- PRKACA controls phosphorylation of MAP2K6 [PMID 8663074, 8974401, 9362518, 9564042, 9639556, 9774977 and 13 more].
- PTK2B controls phosphorylation of PTK2 [PMID 9182576, 11027591, 12387730, 12871985, 12960434, 15247219 and 18 more].
- PTPN6 controls phosphorylation of KDR [PMID 16337972, 18377662].
- PTPRJ controls phosphorylation of KDR [PMID 12771128, 18936167]; SRC [PMID 10428027, 11007774, 11346638, 15866871, 18936167].
- RAF1 controls phosphorylation of MAP2K1 [PMID 1330321, 7706312, 7731720, 7731726, 7760835, 7898932 and 163 more]; MAP2K2 [PMID 7706312, 7731720, 7760835, 7898932, 8223433, 8607979 and 39 more]; MAPK1, MAPK3 [PMID 1330321, 7898932, 7992057, 8223433, 8226933, 8248196 and 70 more].
- ROCK1 controls phosphorylation of PTK2 [PMID 9182576, 10744763, 15247219, 16760434, 17096371, 20519501].
- SRC controls phosphorylation of AKT1 [PMID 9094314, 9637919, 10376602, 11029403, 11044445, 11425855 and 9 more]; GAB1 [PMID 9658397, 9890893, 10428027, 10978177, 11323411, 11779868 and 50 more]; HSP90AB1 [PMID 17855507, 21712546, 23867252, 25814448, 25884760]; IQGAP1 [PMID 16946300, 17360941, 18083107, 18180459, 19050761, 19534553 and 18 more]; PTK2 [PMID 7529876, 7597091, 8051157, 8824286, 9748249, 10446041 and 336 more].
- VEGFA controls phosphorylation of FES [PMID 12821150]; IQGAP1 [PMID 19050761]; PLCG1 [PMID 8903320, 9160888, 9398617, 11312102, 11387210, 12598525 and 3 more]; SRC [PMID 7513258, 10397732, 10675331, 11136732, 11257116, 11532961 and 15 more].
- VTN controls phosphorylation of SRC [PMID 7513258, 10397732, 10675331, 11136732, 11257116, 11532961 and 13 more].
- DNM2 controls transport of KDR, VEGFA [PMID 16049137, 17855507].
- Each of FLT1, KDR, VEGFA controls transport of PLCG1 [PMID 8903320, 9160888, 9398617, 11312102, 11387210, 12598525 and 3 more].
- L-arginine is consumed under control of GAB1, HSP90AA1, HSP90AB1, NOS2, NOS3, PRKACA, PTPN11 [PMID 10376602, 10376603, 10908731, 11029009, 11029403, 11044445 and 13 more].
- L-arginine is used to produce L-citrulline, nitric oxide [PMID 10376602, 10376603, 10908731, 11029009, 11029403, 11044445 and 13 more].
- Each of BLK, CBL, FGR, FYN, GRAP2, HCK, ITK, KIRREL1, LAT, LCK, LCP2, NPHS1, NPHS2, PDGFB, PDGFRB, SRC, VAV1, YES1, ZAP70 controls production of 1D-myo-inositol 1,4,5-trisphosphate [PMID 1708307, 8125934, 8316840, 8903320, 9115251, 9398617 and 13 more].
- Each of BLNK, BTK, LYN, SYK controls production of 1D-myo-inositol 1,4,5-trisphosphate [PMID 1319997, 1708307, 2558572, 3144974, 8125934, 8316840 and 20 more].